Signaling pathway nodes effected by loss of CDK11 in A375 melanoma cells following PanCancer Reactome pathways analysis
CDK11 Loss Induces Cell Cycle Dysfunction and Death of BRAF and NRAS Melanoma Cells. Rehana L. Ahmed, et al. Pharmaceuticals (Basel). 2019 Jun;12(2):50. PMC6631185, F4

Signaling pathway nodes effected by loss of CDK11 in A375 melanoma cells following PanCancer Reactome pathways analysis. A375 cells were transfected with siRNA directed against CDK11 or control siRNA. After 48 h, cells were collected for RNA purification. Gene names with an ellipse drawn around them represent genes that were similarly altered in both A375 and WM1366 cells after q-RT-PCR verification. Fold change in gene expression is indicated by the red (increased) to green (decreased) scale shown. Node circle size represents the number of genes altered in that pathway.

Candidate Homo sapiens genes, from OCR of the figure and alias matching: SFN, PKMYT1, BRCA1, FANCB, MDC1, CDC7, DDB2, BRIP1, CCNB1, FANCC, MCM7, UBE2T, MCM5, MCM2, WEE1, RFC3, MSH2, CDK2, FANCG, RFC4, CDKN2C, BRCA2, POLE2, MSH6, PCNA, E2F1, CCNA2, MGMT, FANCA, CCND1, MAD2L2, MYC, CCNE2, XRCC4, CDC25B
